# zinc finger protein IDD1/2
KEGG ortholog K25869
Symbol: IDD1_2

Functional classification:
KEGG Orthology (KO) > Brite Hierarchies > Protein families: genetic information processing > Transcription factors
Transcription factors > Eukaryotic type > Zinc finger > Cys2His2 others

Genes in model organisms:
Arabidopsis thaliana (thale cress): IDD2, IDD1
Oryza sativa japonica (Japanese rice): 4331949

References:
Fukazawa J et al. DELLAs function as coactivators of GAI-ASSOCIATED FACTOR1 in regulation of gibberellin homeostasis and signaling in Arabidopsis. Plant Cell 26:2920-38 (2014) PMID:25035403
